Pathway figure: PQQ biosynthesis pathway
Paper: Crystal Structure and Function of PqqF Protein in the Pyrroloquinoline Quinone Biosynthetic Pathway. Qiaoe Wei, et al. J Biol Chem. 2016 Jul 22;291(30):15575-15587. PMC4957043, F1

Caption: PQQ biosynthesis pathway. Newly formed bonds are shown in blue. R1 and R3 represent the N- and C-terminal portions of PqqA, respectively. This figure is modified from the of Ref. .
